an alpha-Hep-(1->3)-alpha-Hep-(1->5)-[alpha-Kdo-(2->4)]-alpha-Kdo-(2->6)-[lipid A] (cpd44991) in ModelSEED biochemistry

formula C42H65N2O35R6, charge -1; SMILES *N[C@H]1[C@@H](O*)O[C@H](CO[C@@H]2O[C@H](CO[C@]3(C(=O)[O-])C[C@@H](O[C@]4(C(=O)[O-])C[C@@H](O)[C@@H](O)[C@@H]([C@H](O)CO)O4)[C@@H](O[C@H]4O[C@H]([C@@H](O)CO)[C@@H](O)[C@H](O[C@@H]5O[C@H]([C@H](O)CO)[C@@H](O)[C@H](O)[C@@H]5O)[C@@H]4O)[C@@H]([C@H](O)CO)O3)[C@@H](O*)[C@H](O*)[C@H]2[NH2+]*)[C@@H](O)[C@@H]1O*

Synonyms: a heptosyl-heptosyl-Kdo2-[lipidA]; a heptosyl2-Kdo2-[lipid A]; a(heptosyl)2-Kdo2-[lipid A]

MetaCyc CPD-24514

Formed in:
- ADP-L-glycero-D-manno-heptose + an alpha-Hep-(1->5)-[alpha-Kdo-(2->4)]-alpha-Kdo-(2->6)-[lipid A] <=> ADP + H+ + an alpha-Hep-(1->3)-alpha-Hep-(1->5)-[alpha-Kdo-(2->4)]-alpha-Kdo-(2->6)-[lipid A] (rxn60520)
Consumed in:
- ATP + an alpha-Hep-(1->3)-alpha-Hep-(1->5)-[alpha-Kdo-(2->4)]-alpha-Kdo-(2->6)-[lipid A] <=> ADP + H+ + an alpha-Hep-(1->3)-4-O-phospho-alpha-Hep-(1->5)-[alpha-Kdo-(2->4)]-alpha-Kdo-(2->6)-[lipid A] (rxn58122)